One subsystem of Pseudomonas aeruginosa UCBPP-PA14 (BioModels MODEL2106110001), a genome-scale metabolic model of Pseudomonas aeruginosa UCBPP-PA14: 1 reaction and 1 gene.

1. benzoylformate decarboxylase, EC 4.1.1.7
   H+ + Benzoylformate → CO2 + Benzaldehyde  (cytosol)
   Genes: mdlC

Subsystem: Aminobenzoate degradation